HT-2 toxin
Homo sapiens, Comparative Toxicogenomics Database, MeSH C012351

HT-2 toxin results in increased expression of mRNA:
- ADAMTS5, HES1, JAG1, MAML1, NOTCH1, RBPJ (PMID 38734200)
- CYP1A1, CYP21A2, EPHX1, HSD17B1 (PMID 22982764)

HT-2 toxin results in decreased expression of mRNA:
- CYP11A1, CYP17A1, CYP19A1, HMGCR (PMID 22982764)
- ACAN, COL2A1, COMP (PMID 38734200)

HT-2 toxin results in increased expression of protein:
- ADAMTS5, HES1, NOTCH1 (PMID 38734200)

HT-2 toxin results in increased cleavage of protein:
- ACAN (PMID 38734200)

HT-2 toxin results in increased activity of protein:
- CASP3 (PMID 19428930)

HT-2 toxin results in decreased expression of protein:
- COL2A1 (PMID 38734200)

Effects on cell and tissue processes:
- HT-2 toxin results in decreased cellular metabolic process, in Chondrocytes, Cells, Cultured (PMID 38734200)
